Pathway: protoporphyrin-IX biosynthesis
Organism: Jannaschia sp. (strain CCS1)

Class: Porphyrin-containing compound metabolism

Sub-pathway: coproporphyrinogen-III from 5-aminolevulinate
Step 4 of 4: Uroporphyrinogen decarboxylase, gene hemE (Jann_3846), UniProt Q28KJ9, EC 4.1.1.37
  uroporphyrinogen III + 4 H(+) = coproporphyrinogen III + 4 CO2 [RHEA:19865]
  Location: Cytoplasm
  Evidence for the pathway: by sequence model
